# sialic acid
Type: small molecule
Organism: Homo sapiens
Identifier: CHEBI:26667

Curated causal relations that act on it:
- SLC35A1 (CMP-sialic acid transporter) up-regulates the quantity of sialic acid (small molecule) by relocalization.
  Evidence (PMID 34384782; Homo sapiens): The CMP-sialic acid transporter SLC35A1 and UDP-galactose transporter SLC35A2 are two well-characterized nucleotide sugar transporters with distinctive substrate specificities. Nucleotide sugar transporters (NSTs) transport nucleotide sugars from the cytosol into the lumen of the endoplasmic reticulum or the Golgi apparatus, where the nucleotide sugars serve as substrates for protein glycosylation and glycosphingolipid synthesis.